Reaction: putrescine [side 1] + L-ornithine [side 2] = putrescine [side 2] + L-ornithine [side 1]
Mass and charge balanced. Transport between compartments.
Compounds:
- putrescine (MNXM118; chebi:326268), C4H14N2, charge 2, SMILES [NH3+]CCCC[NH3+]
- L-ornithine (MNXM741175; chebi:46911), C5H13N2O2, charge 1, SMILES [NH3+]CCC[C@H]([NH3+])C(=O)[O-]

The same reaction in each source database:
- BiGG: Putrescine [cytosol] + Ornithine [extracellular] = Ornithine [cytosol] + Putrescine [extracellular]
- BiGG: Putrescine [cytosol] + Ornithine [periplasm] = Ornithine [cytosol] + Putrescine [periplasm]
- MetaCyc: putrescine [outside] + L-ornithine [inside] <=> putrescine [inside] + L-ornithine [outside]
- Rhea: putrescine(in) + L-ornithine(out) = putrescine(out) + L-ornithine(in)
- ModelSEED: Ornithine [inside] + Putrescine [outside] = Ornithine [outside] + Putrescine [inside]
- ModelSEED: Ornithine [outside] + Putrescine [inside] = Ornithine [inside] + Putrescine [outside]
- VMH: Ornithine [cytosol] + Putrescine [extracellular] => Putrescine [cytosol] + Ornithine [extracellular]
- VMH: Ornithine [cytosol] + Putrescine [periplasm] => Putrescine [cytosol] + Ornithine [periplasm]

Names: Putrescine/ornithine antiporter; Putrescine/ornithine antiporter (periplasm); putrescine:ornithine antiport; putrescine/ornithine antiporter (periplasm); PTRCORNt7pp; TRANS-RXN0-211.cp; putrescine/ or nithine antip or ter; putrescine/ornithine antiporter; PTRCORNt7; PTRC or Nt7

Source identifiers: BiGG PTRCORNt7, BiGG PTRCORNt7pp, MetaCyc TRANS-RXN0-211, Rhea 28827, ModelSEED rxn09214, ModelSEED rxn10182, ModelSEED rxn29115, ModelSEED rxn30553, VMH PTRCORNt7, VMH PTRCORNt7pp
MetaNetX MNXR103336
